A glycan

[Properties]
* Mass: 547.5
* Composition: (GlcA)1 (GlcN)1 (Lgro-manHep)1

The glycan described above: (GlcA)1 (GlcN)1 (Lgro-manHep)1
KEGG glycan G09745

[Cross-references]
* CCSD
* GlyTouCan: G27728SK
* JCGGDB: JCGG-STR028807
